# AcnR regulon

Organism: Rhodococcus opacus B4
Source: RegPrecise 3
Regulator type: Transcription factor
Regulation mode: repressor
Size: 3 genes in 2 operons
Method: comparative genomics reconstruction; positions are relative to the first gene's start codon

Regulated operons:
Operon acnA-acnR
  Site: CAGGACAAGCGTACTG at -158 (score 5.8)
  acnA (ROP_69950): Aconitate hydratase (EC 4.2.1.3)
  acnR (ROP_69940): Aconitase gene transcriptional regulator AcnR, TetR family
Operon icd
  Site: CAGTACGCTTGTCTTG at -147 (score 5.2)
  icd (ROP_62970): Isocitrate dehydrogenase [NADP] (EC 1.1.1.42)

Biological process: Tricarboxylic acid cycle
Effector: Citrate
Regulator family: TetR
Regulator locus tag: ROP_69940
Regulog: AcnR - Nocardiaceae
